TTN: innate immunity interactions
Curated in InnateDB. Organism: Homo sapiens.

ADRB2 interacts with TTN (physical association). coimmunoprecipitation, epithelial cell, embryonic kidney cell line, PMID 23798571; affinity chromatography technology, PMID 23798571
TSGA10 interacts with TTN (physical association). affinity chromatography technology, macrophage, peripheral blood, PMID 20797700
TTN interacts with GFI1 (physical association). two hybrid, PMID 19506020